di-n-butylphosphoric acid (part 2 of 2)
Homo sapiens, Comparative Toxicogenomics Database, MeSH C065087

- NDST2, NDUFA10, NDUFA8, NDUFAB1, NDUFAF1, NDUFAF3, NDUFAF4, NDUFAF5, NDUFAF8, NDUFB10, NDUFB11, NDUFB2, NDUFB5, NDUFB7, NDUFC2, NDUFS2, NDUFS8, NDUFV1, NDUFV2, NDUFV3, NECAP1, NECAP2, NEDD4L, NEDD9, NEIL1, NEIL2, NEK8, NEK9, NELFA, NELFB, NEMF, NF2, NFAT5, NFATC2, NFE2L1, NFE2L2, NFIC, NFIL3, NFIX, NFKB2, NFKBIA, NFKBID, NFKBIE, NFKBIZ, NFRKB, NFS1, NFXL1, NFYA, NFYB, NGFR, NGLY1, NGRN, NHS, NHSL1, NHSL2, NIF3L1, NIFK, NIN, NINJ1, NINJ2, NIP7, NIPA2, NIPBL, NIPSNAP1, NIPSNAP2, NIT1, NKAPD1, NKD1, NKG7, NKRF, NKTR, NLE1, NLGN3, NLRC3, NLRC5, NLRP1, NLRP2, NLRP3, NLRP6, NMB, NME4, NME6, NME7, NME9, NMNAT1, NMRAL1, NMRK1, NMT1, NMT2, NMUR1, NNAT, NOA1, NOB1, NOC3L, NOD2, NODAL, NOG, NOL4L, NOP16, NOP2, NOP56, NOP9, NOSIP, NOTCH1, NOTCH2, NOTCH2NLA, NOXRED1, NPC1, NPEPPS, NPHP4, NPL, NPLOC4, NPR2, NPRL2, NPRL3, NPTXR, NQO1, NR1H2, NR1H3, NR2C1, NR2C2, NR2C2AP, NR2F6, NR3C1, NR3C2, NR4A1, NR4A2, NR4A3, NR6A1, NRDC, NRDE2, NRF1, NRIP2, NRROS, NRXN2, NSD3, NSDHL, NSMAF, NSMCE1, NSMCE3, NSRP1, NSUN2, NSUN3, NSUN5, NT5C, NT5C2, NT5M, NTHL1, NTMT1, NTNG2 (PMID 37042841)
- NTRK1, NUAK1, NUBP2, NUDC, NUDCD3, NUDT1, NUDT14, NUDT16L1, NUDT18, NUDT19, NUDT21, NUDT22, NUDT3, NUDT8, NUDT9, NUFIP2, NUGGC, NUMB, NUP107, NUP153, NUP160, NUP43, NUP58, NUP62, NUP98, NUTF2, NVL, NXF1, NXPE3, OAS1, OAS2, OAZ2, OCLM, OCRL, ODF2L, CIMAP1B, ODR4, OGA, OGFOD1, OGFOD2, OGFOD3, OGFRL1, OGG1, OGT, OLFM2, OMA1, OPA3, OPLAH, OR2A1, OR4D1, ORAI1, ORAI3, ORC4, ORM1, ORM2, ORMDL1, ORMDL2, ORMDL3, OSBP, OSBPL1A, OSBPL2, OSBPL5, OSBPL8, OSBPL9, OSER1, OSGEPL1, OSGIN2, OSM, OSMR, OSTM1, OTUD7A, OTULIN, OXA1L, OXLD1, OXNAD1, OXSM, OXSR1, P2RX1, P2RX5, P2RY10, P2RY13, P2RY14, P2RY2, P3H1, P3H4, P4HB, PA2G4, PAAF1, PABIR1, PABPC1, PABPC4, PACSIN2, PADI2, PADI4, PAFAH1B3, PAFAH2, PAG1, PAGR1, PAICS, PAK1, PAK1IP1, PAK2, PAK6, PALLD, PAN2, PAN3, PANK3, PANX2, PAOX, PAPLN, PAPOLA, PAPSS1, PAPSS2, PAQR3, PAQR6, PAQR8, PARD6B, PARG, PARK7, PARP1, PARP10, PARP16, PARP6, PARP8, PASK, PATL1, PAXBP1, PAXIP1, PAXX, PBLD, PBX2, PCBD2, PCBP3, PCBP4, PCDH1, PCDH12, PCED1B, PCF11, PCGF1, PCGF3, PCGF6, PCID2, PCK2, PCLAF, PCMT1, PCMTD2, PCNA, PCNT, PCNX1, PCNX2 (PMID 37042841)
- PCP2, PCSK4, PCSK5, PCSK7, PCYOX1, PCYT1B, PCYT2, PDAP1, PDCD11, PDCD2L, PDCD4, PDCD6IP, PDCD7, PDCL, PDE1B, PDE3B, PDE4B, PDE4D, PDE6B, PDE8B, PDF, PDGFA, PDGFB, PDGFC, PDGFD, PDGFRB, PDHA1, PDIA3, PDIA4, PDIA6, PDK1, PDK3, PDK4, PDLIM7, PDRG1, PDS5B, PDXK, PDXP, PDZD11, PDZD2, PDZD4, PDZD8, PEAR1, PECAM1, PEF1, PELI1, PELI2, PELO, PELP1, PER1, PES1, PEX1, PEX11A, PEX11B, PEX12, PEX13, PEX14, PEX19, PEX5, PEX6, PFDN6, PFKFB2, PFKFB3, PFKFB4, PFN1, PGAM5, PGAP1, PGAP3, PGBD2, PGCKA1, PGD, PGGHG, PGGT1B, PGK1, PGLYRP1, PGM5, PGPEP1, PGRMC2, PGS1, PHACTR1, PHACTR2, PHACTR4, PHAX, PHB1, PHB2, PHC1, PHC2, PHC3, PHETA1, PHETA2, PHF1, PHF10, PHF12, PHF13, PHF2, PHF20L1, PHF21A, PHF23, PHF3, PHF7, PHF8, PHIP, PHKA2, PHLDA3, PHOSPHO1, PHPT1, PHRF1, PHYHD1, PI3, PI4K2B, PI4KA, PIAS1, PIAS4, PIBF1, PICALM, PID1, PIF1, PIGA, PIGB, PIGBOS1, PIGG, PIGK, PIGL, PIGP, PIGS, PIGU, PIGV, PIH1D1, PIK3C2A, PIK3C3, PIK3CA, PIK3CB, PIK3IP1, PIK3R1, PIK3R3, PIK3R5, PIKFYVE, PILRA, PIM1, PIM3, PIN1, PINK1, PIP4K2A, PIP4K2B, PIP4P1, PIP4P2, PIP5K1B, PITHD1, PITPNA, PITPNB (PMID 37042841)
- PITPNM2, PJA1, PJA2, PKD2L2, PKM, PKMYT1, PKN1, PKN2, PKN3, PKNOX1, PKP2, PLA2G12A, PLA2G15, PLAAT3, PLA2G7, PLAA, PLAC8, PLAGL1, PLAUR, PLB1, PLBD1, PLCB1, PLCB2, PLCD4, PLCE1, PLCG2, PLCL1, PLCL2, PLCXD1, PLD1, PLD4, PLEKHA1, PLEKHF1, PLEKHJ1, PLEKHM1, PLEKHM3, PLGLB1, PLIN4, PLIN5, PLK1, PLK2, PLK3, PLLP, PLOD3, PLP2, PLPBP, PLPP5, PLPPR2, PLSCR1, PLXDC2, PLXNA2, PLXNB3, PLXNC1, PLXND1, PMAIP1, PMEPA1, PMPCB, PMS2, PMVK, PNISR, PNKP, PNMA1, PNN, PNOC, PNP, PNPLA1, PNPLA2, PNPLA4, PNPLA7, PNPLA8, PNPO, PNPT1, PNRC1, POC1B, PODN, POFUT1, POFUT2, POFUT4, POGK, POLB, POLD1, POLD2, POLD4, POLDIP3, POLE2, POLH, POLM, POLR1B, POLR1E, POLR1G, POLR2A, POLR2C, POLR2D, POLR2E, POLR2H, POLR2J3, POLR2L, POLR2M, POLR3E, POLR3GL, POLR3K, POLRMT, POM121C, POMC, POMGNT1, POMGNT2, POP1, POP4, POP5, POP7, POPDC2, POU2F1, PP2D1, PPARGC1B, PPAT, PPCDC, PPCS, PPDPF, PPFIA1, PPFIA4, PPFIBP2, PPHLN1, PPID, PPIF, PPIG, PPIL1, PPIL2, PPIL4, PPM1A, PPM1G, PPM1J, PPM1K, PPM1N, PPOX, PPP1CA, PPP1R10, PPP1R12A, PPP1R12B, PPP1R14B, PPP1R15A, PPP1R15B, PPP1R16A, PPP1R37, PPP1R7, PPP1R8, PPP2CB, PPP2R1A, PPP2R5C, PPP3CB, PPP4R1 (PMID 37042841)
- PPP4R3A, PPP5C, PPP6R1, PPP6R3, PPT1, PPTC7, SLC66A3, PRADC1, PRAG1, PRCC, PRDM10, PRDM15, PRDM2, PRDX4, PREB, PREP, PREX1, PRF1, PRICKLE3, PRIMPOL, PRKAB1, PRKAB2, PRKACB, PRKAG1, PRKAG2, PRKAR1A, PRKAR1B, PRKCE, PRKCI, PRKDC, PRKRIP1, PRMT1, PRMT2, PRMT3, PRMT6, PRMT9, PROB1, PROCA1, PROCR, PROK2, PROSER2, PRPF18, PRPF19, PRPF38A, PRPF38B, PRPF39, PRPF4, PRPF40A, PRP4K, PRPF6, PRPF8, PRPSAP2, PRR29, PRR33, PRR34, PRR5, PRR5L, PRRC2C, PRSS23, PRSS57, PRUNE1, PRX, PRXL2A, PRXL2B, PRXL2C, PSAT1, PSKH1, PSMA1, PSMA5, PSMA6, PSMB5, PSMB6, PSMB7, PSMC1, PSMC3, PSMC4, PSMC5, PSMD1, PSMD10, PSMD14, PSMD5, PSMD6, PSMD7, PSME4, PSMG2, PSMG3, PSPH, PSPN, PSTK, PTAR1, PTBP3, PTCD3, PTDSS2, PTEN, PTGDR, PTGDS, PTGER2, PTGES2, PTGES3, PTGIR, PTGS2, PTK2, PTMS, PTPA, PTPN1, PTPN18, PTPN7, PTPRC, PTPRE, PTPRO, PTRH2, PTS, PUDP, PUF60, PURB, PUS1, PUS3, PWWP2B, PXMP4, PYCR2, PYCR3, PYGB, PYGL, PYGO2, PYM1, PYROXD1, PYROXD2, PYURF, QDPR, QKI, QNG1, QPCT, QPCTL, QRICH1, QSOX2, QTGAL, QTMAN, QTRT1, R3HCC1, R3HCC1L, R3HDM2, RAB11B, RAB11FIP1, RAB11FIP2, RAB11FIP3, RAB11FIP4, RAB18, RAB1A, RAB1B, RAB20 (PMID 37042841)
- RAB22A, RAB27B, RAB29, RAB2A, RAB33A, RAB37, RAB38, RAB39B, RAB3A, RAB3IP, RAB43, RAB44, RAB4A, RAB5A, RAB7A, RAB9A, RABEP2, RABEPK, RABGGTB, RABL2B, RABL6, RACGAP1, RAD18, RAD51B, RAD51C, RAD51D, RAD52, RAD54L2, RAD9A, RAF1, RAI1, RALA, RALB, RALGAPA1, RALGAPA2, RALGAPB, RALGPS1, RALGPS2, RAN, RANGAP1, RAP1B, RAP1GAP, RAP2A, RAP2B, RAP2C, RAPGEF1, RAPGEF2, RAPGEFL1, RARA, RARG, PLAAT4, RARS2, RASA1, RASAL3, RASGEF1A, RASGEF1B, RASGRP4, RASSF1, RASSF5, RASSF7, RAVER2, RB1, RB1CC1, RBAK, RBBP4, RBBP5, RBBP6, RBKS, RBL2, RBM10, RBM12, RBM14, RBM14-RBM4, RBM15, RBM17, RBM19, RBM22, RBM23, RBM25, RBM26, RBM27, RBM3, RBM33, RBM34, RBM39, RBM4, RBM41, RBM44, RBM47, RBM48, RBM4B, RBM8A, RBMS1, RBMX, RBMX2, RBMXL1, RBP5, RBP7, RBPJ, RBPMS, RBSN, RBX1, RCAN1, RCC1L, RCC2, RCCD1, RCN1, RCOR1, RCOR3, RDH11, RDH13, RDH14, RDH16, RDH5, REC8, RECQL4, RECQL5, REL, RELA, RELCH, RELL1, RELL2, RELT, REM2, REPIN1, REPS1, REPS2, RERE, RETREG3, REV1, REV3L, REXO4, RFC1, RFC3, RFC4, RFK, RFNG, RFTN1, RFWD3, RFX2, RFX3, RFX5, RFX7, RFXANK, RGL4, RGPD2, RGS1, RGS17, RGS2, RGS3 (PMID 37042841)
- RHBDD3, RHEBL1, RHNO1, RHOB, RHOBTB1, RHOBTB2, RHOC, RHOH, RHOQ, RHOU, RIC1, RIC3, RIC8A, RICTOR, RIDA, RILPL2, RIMKLB, RIN1, RINL, RIOK2, RIOX1, RIPK1, RIPK2, RIPK3, RIT1, RITA1, RLF, RLIM, RMDN3, RMI1, RMND5B, RNASE6, RNASEH1, RNASEH2B, RNASEK, RNASET2, RNF10, RNF103, RNF111, RNF113A, RNF115, RNF123, RNF13, RNF130, RNF138, RNF14, RNF141, RNF144B, RNF149, RNF167, RNF168, RNF169, RNF170, RNF185, RNF187, RNF19A, RNF19B, RNF217, OBI1, RNF227, RNF24, RNF25, RNF32, RNF34, RNF38, RNF39, RNF4, RNF40, RNF5, RNF8, RNPC3, RNPEPL1, ROCK1, ROPN1L, RORA, RP2, RP9, RPA1, RPA2, RPAP1, RPF2, RPGR, RPGRIP1, RPH3A, RPL17, RPL36A, RPL39L, RPL7L1, RPP14, RPP25, RPP25L, RPP38, RPP40, RPRD1A, RPS17, RPS6KA2, RPS6KA3, RPS6KA4, RPS6KA5, RPUSD2, RPUSD3, RRAGA, RRAGB, RRAGC, RRAGD, RRAS, RRAS2, RRBP1, RREB1, RRM2, RRP12, RRP1B, RRP36, RRP8, RRS1, RSBN1, RSF1, RSPRY1, RSRC2, RSRP1, RTCA, RTCB, RTEL1, RTF1, RTKN, RTL5, RTL8A, RTL8C, RTN3, RTN4IP1, RTN4R, RTP4, RTTN, RUBCNL, RUFY1, RUFY3, RUNDC1, RUNX2, RUSC2, RUVBL1, RUVBL2, RWDD2B, RXYLT1, RYR3, S100A11, S100A12, S100A8, S100A9, S100P, S100PBP (PMID 37042841)
- S1PR1, S1PR2, S1PR3, S1PR4, S1PR5, SAC3D1, SAE1, SAFB, SALL2, SAMD1, SAMD10, SAMD12, SAMD14, SAMD3, SAMD4B, SAMD8, SAMHD1, SAMM50, SAMSN1, SAMTOR, SAP130, SAP30L, SAR1B, SARAF, SARM1, SART3, SASH3, SAT1, SATB1, SAV1, SAYSD1, SBDS, SBF1, SBF2, SBK1, SBNO2, SC5D, SCAF1, SCAF11, SCAF4, SCAF8, SCAMP1, SCAMP2, SCAMP3, SCAMP4, SCAMP5, SCAPER, SCARB2, SCARF1, SCD, SCD5, SCLT1, SCML1, SCOC, SCPEP1, SCRIB, SCT, SCX, SCYL3, SDAD1, SDCBP, SDE2, SDF2L1, SDHAF1, SDHAF2, SDHAF4, SDHB, SDHC, SDR39U1, SEC14L1, SEC14L2, SEC22A, SEC24B, SEC24C, SEC24D, SEC61A1, SEC61A2, SEC63, SECISBP2, SECISBP2L, SECTM1, SEL1L, SELENOH, SELENOI, SELENOK, SELENOW, SELL, SELP, SEMA3B, SEMA3C, SEMA4A, SEMA4C, SEMA4G, SEMA6B, SENP6, SENP7, SEPHS1, SEPHS2, SEPSECS, SEPTIN1, SEPTIN9, SERBP1, SERINC1, SERINC5, SERPINA1, SERPINB1, SERPINB6, SERPINB8, SERPINF1, SERPINF2, SERPING1, SERPINH1, SERPINI1, SERTAD2, SERTAD3, SESN3, SESTD1, SETD1B, SETD2, SETD4, SETD5, SETD7, SETD9, SETDB1, SETMAR, SF1, SF3A3, SF3B1, SF3B3, SFMBT1, SFN, SFPQ, SFR1, SFSWAP, SFT2D2, SGK1, SGMS1, SGMS2, SGO1, SGPL1, SGPP1, SGPP2, SGSH, SGSM1, SGSM2, SGTA, SGTB, SH2B1, SH2D1A, SH2D1B (PMID 37042841)
- SH3BP1, MNMIP1, SH3KBP1, SH3PXD2B, SH3TC2, SHARPIN, SHLD1, SHMT2, SHPK, SHPRH, SHQ1, SIAE, SIAH1, SIAH2, SIGIRR, SIGMAR1, SIK3, SIPA1L1, SIPA1L2, SIRPA, SIRPB1, SIRPB2, SIRPG, SIRT3, SIRT5, SIT1, SIX5, SKA2, SKAP1, SKIL, SKIC2, SKP1, SLAIN1, SLAMF6, SLAMF7, SLC10A3, SLC11A1, SLC11A2, SLC12A4, SLC12A6, SLC13A4, SLC15A2, SLC15A3, SLC16A11, SLC16A13, SLC16A3, SLC17A5, SLC18A2, SLC19A1, SLC19A2, SLC1A5, SLC1A7, SLC20A1, SLC22A15, SLC22A17, SLC22A23, SLC22A4, SLC22A5, SLC23A1, SLC23A3, SLC24A4, SLC25A1, SLC25A11, SLC25A12, SLC25A13, SLC25A14, SLC25A15, SLC25A16, SLC25A17, SLC25A19, SLC25A20, SLC25A22, SLC25A23, SLC25A25, SLC25A28, SLC25A3, SLC25A30, SLC25A34, SLC25A36, SLC25A37, SLC25A4, SLC25A42, SLC25A43, SLC25A46, SLC26A2, SLC27A1, SLC27A3, SLC27A4, SLC29A3, SLC2A1, SLC2A11, SLC2A13, SLC2A3, SLC2A4RG, SLC2A9, SLC30A4, SLC30A5, SLC30A6, SLC31A1, SLC31A2, SLC33A1, SLC35A1, SLC35A4, SLC35B1, SLC35B2, SLC35B3, SLC35C1, SLC35D4, SLC35E1, SLC35E2A, SLC35E4, SLC35F5, SLC35F6, SLC35G2, SLC36A1, SLC36A4, SLC37A3, SLC37A4, SLC38A10, SLC38A12, SLC39A10, SLC39A11, SLC39A13, SLC39A14, SLC39A3, SLC39A7, SLC39A9, SLC3A2, SLC40A1, SLC41A3, SLC43A1, SLC43A2, SLC45A4, SLC46A3, SLC4A2, SLC4A7, SLC50A1, SLC51A, SLC52A2, SLC5A5, SLC5A9, SLC61A1, SLC68A1, SLC6A16, SLC6A4, SLC6A6, SLC6A8, SLC71A1, SLC75A1, SLC7A6 (PMID 37042841)
- SLC7A7, SLC8A1, NHERF1, SLC9A8, SLC9D1, SLCO3A1, SLCO4C1, SLF1, SLFN5, SLPI, SLTM, SLU7, SLX4, SMAD4, SMAD7, SMAD9, SMAP1, SMAP2, SMARCA2, SMARCA4, SMARCAL1, SMARCC1, SMARCC2, SMARCD2, SMARCD3, SMARCE1, SMC4, SMCHD1, SMCR8, SMG7, SMG8, SMG9, SMIM12, SMIM13, SMIM14, SMIM15, SMIM19, SMIM20, TZMP1, SMIM30, SMIM5, SMIM8, SMKR1, SMN2, SMNDC1, SMPD1, SMPDL3A, SMU1, SMUG1, SMURF1, SMURF2, SMYD4, SNAI3, SNAP29, SNAPC2, SNAPC5, SNAPIN, SNED1, SNF8, SNHG28, SNPH, SNRK, SNRNP200, SNRNP27, SNRNP35, SNRNP40, SNRPA1, SNUPN, SNX10, SNX12, SNX13, SNX14, SNX15, SNX16, SNX17, SNX2, SNX20, SNX22, SNX30, SNX8, SOCS3, SOCS4, SOD2, SON, SORL1, SOS2, SOWAHD, SOX12, SOX4, SP1, SP100, SP110, SP140, SP140L, SP3, SP4, SPACA6, SPACA9, SPAG4, SPAG9, SPATA33, SPATA6, SPATA6L, SPATC1L, SPATS2, SPCS2, SPDYA, SPECC1, SPECC1L, SPEN, SPG21, SPHK1, SPHK2, SPI1, SPICE1, SPIDR, SPIN3, SPIN4, SPINDOC, SPINT2, SPN, SPNS2, SPON2, SPOPL, SPOUT1, SPPL3, SPRED1, SPRED3, SPRN, SPRTN, SPRY2, SPRY3, SPRYD3, SPRYD7, SPSB2, SPTB, SPTBN1, SPTBN2, SPTSSB, SQLE, SQSTM1, SRA1, SRCAP, SRD5A3, SREK1, SRFBP1, SRGAP2, SRGAP2B, SRGAP2C, SRGAP3 (PMID 37042841)
- SRGN, SRM, SRP68, SRP9, SRPK1, SRPK2, SRPRA, SRPRB, SRR, SRRD, SRRM1, SRRM2, SRRT, SRSF1, SRSF10, SRSF11, SRSF2, SRSF5, SS18L2, SSBP1, SSBP2, SSBP3, SSBP4, SSH2, SSNA1, SSPN, SSTR3, ST3GAL5, ST6GAL1, ST6GALNAC3, ST7L, ST8SIA1, STAG1, STAG2, STAG3, STAM, STAP1, STAP2, STARD3NL, STARD7, STAT1, STAU1, STAU2, STBD1, STEAP4, STEEP1, STIP1, STK11, STK17A, STK17B, STK25, STK3, STK32C, STK35, STK36, STK38, STK38L, STK4, STMN1, STOM, STOML1, STON2, STPG1, STRADA, STRBP, STRN, STRN3, STT3A, STT3B, STUB1, STX11, STX12, STX16-NPEPL1, STX17, STX1A, STX3, STX4, STX7, STXBP5, STYXL1, SUCLG1, SUCO, SUDS3, SUFU, SUGP1, SUGP2, SULF2, SULT1A1, SULT1A3, SUMF2, SUN1, SUN2, SUPT7L, SURF1, SURF2, SURF4, SURF6, SUSD3, SUSD6, SUV39H1, SVIL, SWI5, SWT1, SYAP1, SYCE2, SYCP2, SYDE2, SYF2, SYMPK, SYNE3, SYNGR1, SYNGR2, SYNJ1, SYNRG, SYPL1, SYT11, SYT2, SYTL1, SYTL3, SYVN1, SZRD1, SZT2, TAB1, TAB2, TAB3, TACC1, TACC3, TACO1, TADA2A, TADA3, TAF1, TAF13, TAF15, TAF1D, TAF2, TAF3, TAF5, TAF6, TAF8, TAF9B, TAFA2, TAL1, TANC2, TANGO6, TANK, TAOK1, TAPBPL, TARBP2, TARS1, TARS2 (PMID 37042841)
- TARS3, TAS2R20, TAS2R4, TAX1BP1, TAFAZZIN, TBC1D1, TBC1D10C, TBC1D12, TBC1D13, TBC1D14, TBC1D15, TBC1D20, TBC1D22B, TBC1D24, TBC1D2B, TBC1D30, TBC1D31, TBC1D3E, TBC1D4, TBC1D7, TBC1D8, TBCB, TBCC, TBCD, TBKBP1, TBL2, FYRD1, FASTKD4, TBX19, TBX21, TBXA2R, TBXAS1, TCAP, TCEAL8, TCEANC, TCERG1, TCF19, TCF20, TCF25, TCF3, TCF7L1, TCF7L2, TCL1A, TCOF1, TCP11L2, TCTA, DYNLT2, DYNLT2B, TCTN3, TDRKH, TEC, TEF, TELO2, TENM1, TENT4A, TENT4B, TENT5A, TENT5C, TEPSIN, TERF2, TES, TESK1, TESK2, TET2, TET3, TEX261, TEX264, TFAM, TFAP2E, TFAP4, TFB1M, TFCP2, TFDP1, TFDP2, TFEC, TFG, TFPT, TFR2, TFRC, TG, TGDS, TGFA, TGFB1, TGFBI, TGFBR1, TGIF2, TGOLN2, TGS1, THADA, THAP1, THAP11, THAP2, THAP3, THAP5, THAP8, THBD, THBS3, THBS4, THEM6, THEMIS2, THNSL1, THOC2, THOC3, THOC6, THOP1, THRA, THUMPD1, THUMPD3, THYN1, TIA1, MYO18A, TIAM1, TICAM1, TIFA, TIGD1, TIGD2, TIGD5, TIGD7, TIGIT, TIMM10, TIMM13, TIMM21, TIMM22, TIMM23, TIMM23B, TIMM29, TIMM50, TIMM8B, TIMMDC1, TIPARP, TIPRL, TJAP1, TJP2, TJP3, TKFC, TKT, MEAK7, TLE2, TLE3, TLE4, TLK1, TLK2, TLNRD1, TLR1, TLR2, TLR3, TLR4, TLR6, TM2D2, TM4SF19 (PMID 37042841)
- TM7SF2, TM7SF3, TMBIM1, TMC8, TMCC1, TMCC3, TMCO1, TMCO4, TMED10, TMED4, TMED9, TMEM101, TMEM102, TMEM106C, TMEM107, TMEM109, TMEM11, TMEM115, TMEM120B, TMEM127, TMEM128, TMEM129, TMEM131, TMEM135, TMEM138, TMEM141, TMEM147, TMEM14A, TMEM150A, TMEM154, TMEM156, LDAF1, TMEM160, TMEM161A, TMEM161B, TMEM167A, TMEM167B, TMEM169, TMEM170A, TMEM170B, STING1, TMEM177, TMEM179B, TMEM183A, TMEM184C, TMEM185A, TMEM186, TMEM187, PEDS1, FAABTP, TMEM192, TMEM203, TMEM204, TMEM205, TMEM209, TMEM214, TMEM216, TMEM218, TMEM222, TMEM223, TMEM229B, TMEM230, TMEM248, TMEM250, LYSET, TMEM254, TMEM263, TMEM267, TMEM272, CDC50A, TMEM39B, TMEM41A, TMEM42, TMEM45B, TMEM60, TMEM64, TMEM68, TMEM69, TMEM70, TMEM71, TMEM79, TMEM80, TMEM81, TMEM86A, TMEM86B, TMEM88, TMEM9, TMEM9B, TMF1, TMIGD2, TMLHE, TMOD3, TMPPE, TMPRSS13, TMPRSS3, TMPRSS9, TMT1A, TMTC2, TMTC4, TMUB1, TMX1, TMX2, TMX4, TNF, TNFAIP2, TNFAIP3, TNFAIP8, TIPE1, TIPE2, TNFRSF10B, TNFRSF10C, TNFRSF12A, TNFRSF17, TNFSF12, TNFSF13B, TNFSF14, TNFSF4, TNFSF8, TNIK, TNKS, TNKS2, TNNI2, TNRC6A, TNRC6B, TNS2, TOB1, TOB2, TOLLIP, TOM1, TOMM34, TONSL, TOPBP1, TOR1A, TOR2A, TOR3A, TOR4A, TOX4, TP53, TP53BP1, TP53BP2, TP53I13, TP53I3, TP53INP1, TP53INP2, TP53RK, TPCN2, TPD52L2, TPK1, TPM4, TPMT (PMID 37042841)
- TPP2, TPPP, TPR, TPRA1, TPRG1L, TPRKB, TPRN, TPST1, TPST2, TRA2B, TRADD, TRAF2, TRAF3, TRAF6, TRAK1, TRAPPC1, TRAPPC10, TRAPPC2, TRAPPC3, TRAPPC6A, TRAPPC6B, TRAPPC9, TRDMT1, TREM1, TREML2, TRERF1, TRIB1, TRIB3, TRIM13, TRIM14, TRIM16, TRIM23, TRIM25, TRIM26, TRIM28, TRIM3, TRIM32, TRIM33, TRIM35, TRIM38, TRIM39, TRIM4, TRIM44, TRIM46, TRIM47, TRIM5, TRIM59, TRIM62, TRIM65, TRIM68, TRIM69, TRIR, TRIT1, TRMO, TRMT10C, TRMT11, TRMT1L, TRMT2A, TRMT2B, TRMT5, TRNAU1AP, TRO, TRPC4AP, TRPC6, TRPM6, TRPS1, TRPT1, TRPV1, TRPV2, TRUB2, TSC1, TSC22D2, TSC22D3, TSEN34, TSFM, TSG101, TSHZ2, TSPAN14, TSPAN17, TSPAN18, TSPAN3, TSPAN31, TSPAN32, TSPAN33, TSPAN5, TSPAN9, TSPYL1, TSPYL2, TSPYL4, TSR2, TSR3, TSSK4, TSSK6, GFUS, TSTD1, TSTD2, TTBK2, TTC12, TTC14, TTC16, TTC17, TTC21B, TTC22, IFT56, TTC32, TTC33, TTC34, TTC38, TTC39A, TTC7B, TTC9C, TTI2, TTLL1, TTLL12, TTLL4, TTLL5, TTN, TTPAL, TTYH2, TUB, TUBA1B, TUBA1C, TUBA4A, TUBB, TUBB4A, TUBD1, TUBG1, TUBGCP2, TUFM, TUSC2, TUT1, TUT4, TUT7, TVP23A, TVP23B, TWF1, TWF2, TWNK, TWSG1, TXLNA, TXN2, TXNDC15, TXNDC16, TXNDC17, TXNDC9, TXNL4B, TYK2, TYSND1, TYW5, U2AF1 (PMID 37042841)
- U2SURP, UBAC2, UBAP1, UBAP2L, UBC, UBE2B, UBE2D1, UBE2D3, UBE2J2, UBE2L3, UBE2Q2, UBE2R2, UBE2T, UBE2V1, UBE2V2, UBE2Z, UBE3A, UBIAD1, UBL4A, UBLCP1, UBN1, UBN2, UBOX5, UBQLN1, UBQLN4, UBQLNL, UBR2, UBR3, UBR4, UBR5, UBR7, UBTD2, UBTF, UBXN2A, UBXN4, UBXN7, UBXN8, UCK2, UCKL1, UCN, UCP2, UCP3, UEVLD, UFD1, UFL1, UFSP1, UFSP2, UGDH, UGP2, UHRF1, BLTP3B, UHRF2, UIMC1, ULK1, ULK2, ULK3, ULK4, UMAD1, UMPS, UNC119B, UNC13B, UNC45A, UNC5A, UNG, UPB1, UPF2, UQCC3, UQCRC1, URGCP, USF3, USO1, USP1, USP10, USP12, USP15, USP16, USP18, USP20, USP22, USP25, USP27X, USP28, USP32, USP34, USP35, USP36, USP37, USP38, USP39, USP4, USP44, USP45, USP46, USP48, USP49, USP5, USP6NL, USP8, UTP11, UTP14A, UTP14C, UTP23, UTP3, UTP6, UTS2, UVSSA, VAMP5, VAMP8, VANGL1, VAPA, VAPB, VARS1, VASH2, VBP1, VCAN, VCL, VCPKMT, VDAC1, VDAC3, VDR, VEGFA, VEGFB, VEZF1, VHL, VIPR1, VKORC1, VKORC1L1, VMA21, VMA22, VMP1, VNN1, VNN2, VNN3P, VOPP1, VPS13A, VPS13B, VPS26B, VPS26C, VPS33A, VPS37B, VPS4A, VPS50, VPS51, VPS52, VPS72, VPS8, VRK2, VSIG4, VSIR, VTA1 (PMID 37042841)
- VTI1A, VWF, WAC, WASHC2A, WASHC2C, WASHC3, WASHC4, WASL, WBP11, WBP1L, WBP4, WDCP, WDFY1, WDFY2, WDFY3, WDFY4, WDPCP, WDR12, WDR18, WDR19, WDR20, WDR24, WDR26, WDR27, DYNC2I2, WDR37, WDR41, WDR45, WDR45B, WDR46, WDR47, WDR48, WDR5, WDR53, WDR5B, WDR6, WDR62, WDR7, WDR70, WDR73, WDR75, WDR76, WDR82, WDR89, WDR91, DNAAF10, WDSUB1, WEE1, WFS1, WHAMM, WHR1, WHRN, WIPF1, WLS, WNK1, WRAP53, GET1, WRN, WRNIP1, WSB2, WWC3, WWP2, XBP1, XCL2, XIAP, XK, XKR8, XPC, XPNPEP2, XPO1, XPO4, XPO6, XPR1, XRCC1, XRCC3, XRN1, XRN2, XRRA1, XYLT1, XYLT2, YAE1, YAF2, YBX3, YIF1A, YIF1B, YIPF2, YIPF5, YJEFN3, YJU2, YLPM1, YOD1, YPEL2, YPEL5, YRDC, YTHDC1, YTHDC2, YTHDF1, YTHDF2, YTHDF3, YWHAE, YWHAH, YY1AP1, PTGR3, ZBED2, ZBED5, ZBTB10, ZBTB16, ZBTB18, ZBTB2, ZBTB20, ZBTB21, ZBTB24, ZBTB3, ZBTB34, ZBTB37, ZBTB38, ZBTB40, ZBTB42, ZBTB43, ZBTB44, ZBTB45, ZBTB6, ZC3H10, ZC3H11A, ZC3H12A, ZC3H15, ZC3H4, ZC3HAV1, ZC3HC1, ZCCHC10, ZCCHC17, ZCCHC3, ZCCHC8, ZCWPW1, ZDBF2, ZDHHC11, ZDHHC11B, ZDHHC12, ZDHHC16, ZDHHC17, ZDHHC18, ZDHHC24, ZDHHC3, ZDHHC4, ZDHHC6, ZDHHC9, ZEB1, ZEB2, ZFAND2A, ZFAND5 (PMID 37042841)
- ZFC3H1, ZFHX3, ZFP1, ZFP14, ZFP30, ZFP36, ZFP36L1, ZFP36L2, ZFP37, ZFP64, ZFP69, ZFP69B, ZFP82, ZFP90, ZFP91, ZFYVE16, ZFYVE19, ZFYVE21, ZGLP1, ZHX2, ZIK1, ZKSCAN3, ZKSCAN4, ZKSCAN5, ZKSCAN8, ZMAT1, ZMIZ1, ZMYM1, ZMYM2, ZMYM5, ZMYND10, ZMYND15, ZMYND19, ZNF10, ZNF101, ZNF107, ZNF117, ZNF133, ZNF140, ZNF146, ZNF16, ZNF17, ZNF174, ZNF175, ZNF180, ZNF181, ZNF182, ZNF184, ZNF197, ZNF2, ZNF207, ZNF211, ZNF212, ZNF213, ZNF22, ZNF224, ZNF225, ZNF23, ZNF232, ZNF234, ZNF25, ZNF250, ZNF251, ZNF256, ZNF260, ZNF263, ZNF264, ZNF266, ZNF267, ZNF273, ZNF274, ZNF277, ZNF28, ZNF280B, ZNF281, ZNF282, ZNF284, ZNF286A, ZNF292, ZNF296, ZNF30, ZNF319, ZNF32, ZNF320, ZNF324, ZNF324B, ZNF326, ZNF329, ZNF331, ZNF335, ZNF33A, ZNF346, ZNF347, ZNF354C, ZNF367, ZNF383, ZNF384, ZNF394, ZNF398, ZNF404, ZNF408, ZNF41, ZNF410, ZNF419, ZNF426, ZNF428, ZNF430, ZNF432, ZNF436, ZNF440, ZNF443, ZNF444, ZNF460, ZNF468, ZNF470, ZNF48, ZNF483, ZNF484, ZNF485, ZNF487, ZNF491, ZNF500, ZNF501, ZNF503, ZNF506, ZNF507, ZNF512, ZNF516, ZNF517, ZNF524, ZNF526, ZNF529, ZNF532, ZNF540, ZNF543, ZNF544, ZNF547, ZNF548, ZNF554, ZNF555, ZNF557, ZNF559, ZNF561, ZNF562, ZNF563, ZNF566, ZNF57, ZNF570, ZNF574, ZNF575 (PMID 37042841)
- ZNF576, ZNF579, ZNF582, ZNF583, ZNF585B, ZNF587B, ZNF592, ZNF595, ZNF597, ZNF600, ZNF606, ZNF607, ZNF608, ZNF609, ZNF611, ZNF614, ZNF615, ZNF616, ZNF618, ZNF620, ZNF623, ZNF624, ZNF626, ZNF627, ZNF644, ZNF655, ZNF66, ZNF665, ZNF669, ZNF671, ZNF672, ZNF681, ZNF682, ZNF683, ZNF684, ZNF687, ZNF688, ZNF691, ZNF692, ZNF696, ZNF697, ZNF70, ZNF701, ZNF706, ZNF707, ZNF736, ZNF737, ZNF738, ZNF74, ZNF761, ZNF763, ZNF764, ZNF765, ZNF766, ZNF771, ZNF772, ZNF773, ZNF775, ZNF777, ZNF780A, ZNF780B, ZNF781, ZNF782, ZNF783, ZNF785, ZNF786, ZNF790, ZNF799, ZNF8, ZNF800, ZNF805, ZNF81, ZNF813, ZNF816, ZNF823, ZNF829, ZNF830, ZNF836, ZNF837, ZNF84, ZNF844, ZNF845, ZNF850, ZNF853, ZNF879, ZNF880, ZNF888, ZNF891, ZNF91, ZNF92, ZNHIT1, ZNHIT2, ZNHIT3, POLR1H, ZNRF2, ZPR1, ZRANB1, ZRSR2, ZSCAN2, ZSCAN21, ZSCAN22, ZSCAN25, ZSCAN26, ZSCAN9, ZSWIM1, ZSWIM3, ZSWIM6, ZSWIM7, ZSWIM8, ZSWIM9, ZW10, ZXDB, ZXDC, ZZEF1 (PMID 37042841)

Di-n-butylphosphoric acid binds to gene:
- TP53 (PMID 25510514)

Effects on cell and tissue processes:
- [di-n-butylphosphoric acid affects glucose metabolic process] which results in increased abundance of Blood Glucose, in Plasma (PMID 37042841)
- [di-n-butylphosphoric acid affects insulin metabolic process] which results in increased expression of INS protein, in Blood (PMID 37042841)
